Kinetic measurements of one enzymatic reaction
Microbacterium esteraromaticum: Xaa-Pro dipeptidase (EC 3.4.13.9), Q9WX55. Source: Cloning of a novel prolidase gene from Aureobacterium esteraromaticum (PMID 9989239).
  - forward direction; recombinant; kcat/Km(Gly-Pro) 2100 M^-1 s^-1, Km(Gly-Pro) 0.00067 M, kcat 1.4 s^-1

Reaction: H2O + Gly-Pro <-> Glycine + Proline (SABIO-RK)
Rhea Reaction: 36460 36461 36462 36459
MetaCyc Reaction: RXN0-6988